# C1y-C8x:X-*:C1y+C2x-C8y+C8x; C1y-C8y:*-*:C1y+C2x+X-C8x+C8x+X
KEGG reaction class RC01407 (atom-type changes at the reaction centre, the different atoms and the matched atoms)

## Substrate-product pairs
- Chlorobenzene / 5,6-Dichloro-1,3-cyclohexadiene

## Reactions
- 5,6-Dichloro-1,3-cyclohexadiene <=> Chlorobenzene + Cl- + H+ (R05535)

## Pathways
- Chlorocyclohexane and chlorobenzene degradation (rn00361)
- Microbial metabolism in diverse environments (rn01120)
